PSG4 (Homo sapiens): relations recorded in Comparative Toxicogenomics Database

PSG4 is affected by 17beta-estradiol [PMID 21795739]; 4,4'-sulfonyldiphenol [PMID 30616060]; 8-Br-cAMP [PMID 20147733]; N(alpha)-methyl-L-tryptophan [PMID 31054353]; aflatoxin B1 [PMID 27153756]; benzo[a]pyrene [PMID 22316170, 27901495]; benzo[a]pyrene diol epoxide I [PMID 19150397, 20382639]; beta-naphthoflavone [PMID 32858204]; bis(2-chloroethyl) sulfide [PMID 25102026]; bisphenol A [PMID 29275510]; crocidolite asbestos [PMID 25351596]; cyclosporin A [PMID 27989131]; disodium selenite [PMID 24383545]; ethylparaben [PMID 37690743]; methylarsonous acid [PMID 23487506]; silicon dioxide [PMID 25351596]; sodium arsenite [PMID 34032870]; valproic acid [PMID 29154799]; zoledronic acid [PMID 24714768].